1,2-benzisothiazol-3(2H)-one, 2-(4-(4-(7-chloro-2,3-dihydro-1,4-benzodioxin-5-yl)-1-piperazinyl)butyl)-, 1,1-dioxide
Rattus norvegicus, Comparative Toxicogenomics Database, MeSH C106973

Interactions in context:
- 1,2-benzisothiazol-3(2H)-one, 2-(4-(4-(7-chloro-2,3-dihydro-1,4-benzodioxin-5-yl)-1-piperazinyl)butyl)-, 1,1-dioxide binds to and affects the activity of HTR1A protein (PMID 9809859)
- 1,2-benzisothiazol-3(2H)-one, 2-(4-(4-(7-chloro-2,3-dihydro-1,4-benzodioxin-5-yl)-1-piperazinyl)butyl)-, 1,1-dioxide binds to and results in decreased activity of HTR1A protein (PMID 22050051, 9548383)

Effects on cell and tissue processes:
- 1,2-benzisothiazol-3(2H)-one, 2-(4-(4-(7-chloro-2,3-dihydro-1,4-benzodioxin-5-yl)-1-piperazinyl)butyl)-, 1,1-dioxide inhibits the reaction [8-Hydroxy-2-(di-n-propylamino)tetralin affects positive regulation of behavioral fear response] (PMID 9809859)
- 1,2-benzisothiazol-3(2H)-one, 2-(4-(4-(7-chloro-2,3-dihydro-1,4-benzodioxin-5-yl)-1-piperazinyl)butyl)-, 1,1-dioxide inhibits the reaction [flesinoxan affects positive regulation of behavioral fear response] (PMID 9809859)
